iECSF_1327: Transport, Outer Membrane
Organism: Escherichia coli SE15
46 reactions and 24 genes.

reaction | equation | compartment | EC | gene rule | PMID
14GLUCANtexi: 1,4-alpha-D-glucan transport via diffusion (extracellular to periplasm) irreversible | 1,4-alpha-D-glucan [extracellular space] => 1,4-alpha-D-glucan [periplasm] | several | 2.4.1.161 | ECSF_3893 | -
ACNAMtex: N-acetylneuraminate transport via diffusion (extracellular to periplasm) | N-Acetylneuraminate [extracellular space] <=> N-Acetylneuraminate [periplasm] | several | - | ECSF_4251 or ECSF_0850 or ECSF_2097 | -
ADNtex: Adenosine transport via diffusion (extracellular to periplasm) | Adenosine [extracellular space] <=> Adenosine [periplasm] | several | - | ECSF_0371 | -
ADOCBLtonex: Adenosylcobalimin transport via ton system (extermal) | Adenosylcobalamin [extracellular space] + H+ [periplasm] => Adenosylcobalamin [periplasm] + H+ [cytosol] | several | - | ECSF_3829 and (ECSF_1233 and ECSF_2834 and ECSF_2835) | -
ARBTNtex: Aerobactin secretion (to extracellular) | Aerobactin minus Fe3 [periplasm] + H+ [periplasm] => Aerobactin minus Fe3 [extracellular space] + H+ [cytosol] | several | - | - | -
ARBTNtonex: Aerobactin transport via ton system (extracellular) | Aerobactin [extracellular space] + H+ [periplasm] => Aerobactin [periplasm] + H+ [cytosol] | several | - | - | -
CBItonex: Cobinamide transport via ton system (extermal) | Cobinamide [extracellular space] + H+ [periplasm] => Cobinamide [periplasm] + H+ [cytosol] | several | - | ECSF_3829 and (ECSF_1233 and ECSF_2834 and ECSF_2835) | -
CBL1tonex: Cob(1)alamin transport via ton system (extermal) | Cob(I)alamin [extracellular space] + H+ [periplasm] => Cob(I)alamin [periplasm] + H+ [cytosol] | several | - | ECSF_3829 and (ECSF_1233 and ECSF_2834 and ECSF_2835) | -
CMtpp: Chloramphenicol transport via TolC system | Chloramphenicol [periplasm] + H+ [periplasm] => Chloramphenicol [extracellular space] + H+ [cytosol] | several | - | ECSF_0423 and ECSF_2322 and ECSF_2877 | -
CPGNtonex: Coprogen transport via ton system (extracellular) | Coprogen [extracellular space] + H+ [periplasm] => Coprogen [periplasm] + H+ [cytosol] | several | - | ECSF_1001 and (ECSF_1233 and ECSF_2834 and ECSF_2835) | -
CUt3: Copper transport out via proton antiport | Cu+ [cytosol] + H+ [extracellular space] => Cu+ [extracellular space] + H+ [cytosol] | several | - | ECSF_0502 and ECSF_0503 and ECSF_0504 and ECSF_0505 | -
DADNtex: Deoxyadenosine transport via diffusion (extracellular to periplasm) | Deoxyadenosine [extracellular space] <=> Deoxyadenosine [periplasm] | several | - | ECSF_0371 | -
DCYTtex: Deoxycytidine transport via diffusion (extracellular to periplasm) | Deoxycytidine [extracellular space] <=> Deoxycytidine [periplasm] | several | - | ECSF_0371 | -
DDCAtexi: Fatty acid (dodecanoate) transport via facilitated irreversible diffusion (extracellular to periplasm) | Dodecanoate (n-C12:0) [extracellular space] => Dodecanoate (n-C12:0) [periplasm] | several | - | ECSF_2220 | -
DOXRBCNtpp: Doxorubicin transport via TolC system | Doxorubicin [periplasm] + H+ [periplasm] => Doxorubicin [extracellular space] + H+ [cytosol] | several | - | ECSF_0423 and ECSF_2322 and ECSF_2877 | -
DURItex: Deoxyuridine transport via diffusion (extracellular to periplasm) | Deoxyuridine [extracellular space] <=> Deoxyuridine [periplasm] | several | - | ECSF_0371 | -
FECRMtonex: Ferrichrome transport via ton system (extracellular) | Ferrichrome [extracellular space] + H+ [periplasm] => Ferrichrome [periplasm] + H+ [cytosol] | several | - | ECSF_0167 and (ECSF_1233 and ECSF_2834 and ECSF_2835) | -
FEENTERtonex: Fe-enterobactin transport via ton system (extracellular) | Fe-enterobactin [extracellular space] + H+ [periplasm] => Fe-enterobactin [periplasm] + H+ [cytosol] | several | - | ECSF_0524 and (ECSF_1233 and ECSF_2834 and ECSF_2835) | -
FEOXAMtonex: Ferroxamine transport via ton system (extracellular) | Generic ferrioxamine-Fe-III [extracellular space] + H+ [periplasm] => Generic ferrioxamine-Fe-III [periplasm] + H+ [cytosol] | several | - | ECSF_0167 and (ECSF_1233 and ECSF_2834 and ECSF_2835) | -
FUSAtpp: Fusidic acid transport via TolC system | Fusidic acid [periplasm] + H+ [periplasm] => Fusidic acid [extracellular space] + H+ [cytosol] | several | - | ECSF_0423 and ECSF_2322 and ECSF_2877 | -
GLCtex_copy2: Glucose transport via diffusion (extracellular to periplasm) | D-Glucose [extracellular space] => D-Glucose [periplasm] | several | - | ECSF_3893 | -
GUAtex: Guanine transport via diffusion (extracellular to periplasm) | Guanine [extracellular space] <=> Guanine [periplasm] | several | - | ECSF_0371 | -
HDCAtexi: Hexadecanoate transport via facilitated irreversible diffusion (extracellular to periplasm) | Hexadecanoate (n-C16:0) [extracellular space] => Hexadecanoate (n-C16:0) [periplasm] | several | - | ECSF_2220 | -
HDCEAtexi: Hexadecenoate transport via facilitated irreversible diffusion (extracellular to periplasm) | Hexadecenoate (n-C16:1) [extracellular space] => Hexadecenoate (n-C16:1) [periplasm] | several | - | ECSF_2220 | -
INStex: Inosine transport via diffusion (extracellular to periplasm) | Inosine [extracellular space] <=> Inosine [periplasm] | several | - | ECSF_0371 | -
FE3DHBZStonex: Ferric 2,3-dihydroxybenzoylserine transport via ton system (extracellular) | Ferric 2,3-dihydroxybenzoylserine [extracellular space] + H+ [periplasm] => Ferric 2,3-dihydroxybenzoylserine [periplasm] + H+ [cytosol] | several | - | (ECSF_0731 and (ECSF_1233 and ECSF_2834 and ECSF_2835)) or (ECSF_2037 and (ECSF_1233 and ECSF_2834 and ECSF_2835)) | -
MALTHXtexi: Maltohexaose transport via diffusion (extracellular to periplasm) irreversible | Maltohexaose [extracellular space] => Maltohexaose [periplasm] | several | - | ECSF_3893 | -
MALTPTtexi: MaltopentaoseMaltotriose transport via diffusion (extracellular to periplasm) irreversible | Maltopentaose [extracellular space] => Maltopentaose [periplasm] | several | - | ECSF_3893 | -
MALTTRtexi: Maltotriose transport via diffusion (extracellular to periplasm) irreversible | Maltotriose [extracellular space] => Maltotriose [periplasm] | several | - | ECSF_3893 | -
MALTTTRtexi: MaltotetraoseMaltotriose transport via diffusion (extracellular to periplasm) irreversible | Maltotetraose [extracellular space] => Maltotetraose [periplasm] | several | - | ECSF_3893 | -
MALTtexi: MaltoseMaltotriose transport via diffusion (extracellular to periplasm) irreversible | Maltose [extracellular space] => Maltose [periplasm] | several | - | ECSF_3893 | -
FE3HOXtonex: Fe(III)hydroxamine transport via ton system (extracellular) | Fe(III)hydroxamate [extracellular space] + H+ [periplasm] => Fe(III)hydroxamate [periplasm] + H+ [cytosol] | several | - | ECSF_0167 and (ECSF_1233 and ECSF_2834 and ECSF_2835) | -
MINCYCtpp: Minocycline transport via TolC system | H+ [periplasm] + Minocycline [periplasm] => H+ [cytosol] + Minocycline [extracellular space] | several | - | ECSF_0423 and ECSF_2322 and ECSF_2877 | -
MINOHPtexi: Myo-inositol phosphate transport via diffusion (extracellular to periplasm) | Myo-Inositol hexakisphosphate [extracellular space] => Myo-Inositol hexakisphosphate [periplasm] | several | - | - | -
PHEMEtiex: Protoheme transport irreversible out via diffusion (periplasm to extracellular) | Protoheme [periplasm] => Protoheme [extracellular space] | several | - | - | -
OCDCAtexi: Octadecanoate transport via facilitated irreversible diffusion (extracellular to periplasm) | Octadecanoate (n-C18:0) [extracellular space] => Octadecanoate (n-C18:0) [periplasm] | several | - | ECSF_2220 | -
OCDCEAtexi: Octadecenoate (n-C18:1) transport via facilitated irreversible diffusion (extracellular to periplasm) | Octadecenoate (n-C18:1) [extracellular space] => Octadecenoate (n-C18:1) [periplasm] | several | - | ECSF_2220 | -
TTDCAtexi: Tetradecanoate transport via facilitated irreversible diffusion (extracellular to periplasm) | Tetradecanoate (n-C14:0) [extracellular space] => Tetradecanoate (n-C14:0) [periplasm] | several | - | ECSF_2220 | -
TTDCEAtexi: Tetradecenoate transport via facilitated irreversible diffusion (extracellular to periplasm) | Tetradecenoate (n-C14:1) [extracellular space] => Tetradecenoate (n-C14:1) [periplasm] | several | - | ECSF_2220 | -
TTRCYCtpp: Tetracycline transport via TolC system | H+ [periplasm] + Tetracycline [periplasm] => H+ [cytosol] + Tetracycline [extracellular space] | several | - | ECSF_0423 and ECSF_2322 and ECSF_2877 | -
URItex: Uridine transport via diffusion (extracellular to periplasm) | Uridine [extracellular space] <=> Uridine [periplasm] | several | - | ECSF_0371 | -
HPAtex: 4-hydroxyphenylacetate transport via diffusion (extracellular to periplasm) | 4-Hydroxyphenylacetate [extracellular space] <=> 4-Hydroxyphenylacetate [periplasm] | several | - | ECSF_0244 or ECSF_0850 or ECSF_1329 or ECSF_2097 | -
NOVBCNtex: Novobiocin transport via diffusion (extracellular to periplasm) | Novobiocin [extracellular space] <=> Novobiocin [periplasm] | several | - | none (spontaneous) | -
NOVBCNtpp: Novobiocin transport via TolC system | H+ [periplasm] + Novobiocin [periplasm] => H+ [cytosol] + Novobiocin [extracellular space] | several | - | ECSF_0423 and ECSF_2322 and ECSF_2877 | -
RFAMPtex: Rifampin transport via diffusion (extracellular to periplasm) | Rifampin [extracellular space] <=> Rifampin [periplasm] | several | - | none (spontaneous) | -
RFAMPtpp: Rifampin transport via TolC system | H+ [periplasm] + Rifampin [periplasm] => H+ [cytosol] + Rifampin [extracellular space] | several | - | ECSF_0423 and ECSF_2322 and ECSF_2877 | -

Genes: ECSF_3893, ECSF_4251, ECSF_0850, ECSF_2097, ECSF_0371, ECSF_3829, ECSF_1233, ECSF_2834, ECSF_2835, ECSF_0423, ECSF_2322, ECSF_2877, ECSF_1001, ECSF_0502, ECSF_0503, ECSF_0504, ECSF_0505, ECSF_2220, ECSF_0167, ECSF_0524, ECSF_0731, ECSF_2037, ECSF_0244, ECSF_1329